Reaction class: C4a-C5a:*-C1c:C8y+O4a-C8y+O5a
KEGG reaction class RC00906 (atom-type changes at the reaction centre, the different atoms and the matched atoms)

[Substrate-product pairs]
  Benzaldehyde / Benzoin

[Reactions]
  Benzoin <=> 2 Benzaldehyde (R00027)
